Organism: Bacillus subtilis subsp. subtilis str. 168
Source: Abasy Atlas
Method: natural decomposition of the regulatory network into locally independent modules

Genes:
- cggR: central glycolytic genes regulator
- eno: enolase
- gapA: glyceraldehyde-3-phosphate dehydrogenase 1
- gpmI
- pgk: phosphoglycerate kinase
- tpiA: triosephosphate isomerase

Regulatory module: Module M42: glucose metabolic process
Enriched processes: glucose metabolic process (GO:0006006, q = 3.3e-02); glycolytic process (GO:0006096, q = 1.0e-08)
